4-(4-Deoxy-beta-D-gluc-4-enuronosyl)-D-galacturonate (cpd02883) in ModelSEED biochemistry

formula C12H14O12, charge -2, mass 350.0; SMILES O=C([O-])C1=C[C@H](O)[C@@H](O)[C@H](O[C@@H]2[C@H](O)[C@@H](O)C(O)O[C@@H]2C(=O)[O-])O1; InChIKey LLVVMXFNKAHVEZ-HFKJOTJWSA-L

Synonyms: 4-(4-deoxy-beta-D-gluc-4-enuronosyl)-galacturonate

KEGG C04733; MetaCyc CPD-11242

Formed in:
- H2O => 4-(4-Deoxy-beta-D-gluc-4-enuronosyl)-D-galacturonate (rxn31233, EC 3.2.1.15)
Consumed in:
- 4-(4-Deoxy-beta-D-gluc-4-enuronosyl)-D-galacturonate => 2 5-Dehydro-4-deoxy-D-glucuronate (rxn00047, EC 4.2.2.6)